# Growth restriction, hypoplastic kidneys, alopecia, and distinctive facies
KEGG disease H02733
Category: Congenital malformation

Growth restriction, hypoplastic kidneys, alopecia, and distinctive facies (GKAF) is a novel autosomal recessive multisystem syndrome. It has been reported that a ZPR1 mutation is associated with GKAF. ZPR1 encodes a regulatory protein involved in cell proliferation and signal transduction.

Genes:
- ZPR1 (ZPR1 zinc finger)

Classification:
- Human diseases in ICD-11 classification > 20 Developmental anomalies > Multiple developmental anomalies or syndromes > LD2F  Syndromes with multiple structural anomalies, without predominant body system involvement

Cross-references:
- ICD-11: LD2F.Y
- OMIM: 619321

References:
- Ito YA et al. A ZPR1 mutation is associated with a novel syndrome of growth restriction, distinct craniofacial features, alopecia, and hypoplastic kidneys. Clin Genet 94:303-312 (2018) doi:10.1111/cge.13388
